PIK3R3, phosphoinositide-3-kinase, regulatory subunit 3 (gamma) (Homo sapiens)
============================================================

Lipid-related gene in the LIPID MAPS Proteome Database (LMP000617). Gene ID 8503. UniProt Q8N381.

Synonyms: p55; p55-GAMMA
Map Location: 1p34.1
KEGG pathways: AMPK signaling pathway; cAMP signaling pathway; cGMP-PKG signaling pathway; Signaling pathways regulating pluripotency of stem cells
GO function: kinase activity (IEA); phosphatidylinositol 3-kinase regulator activity (IEA)
GO component: phosphatidylinositol 3-kinase complex (IEA)
Domains: PI3 kinase, P85 regulatory subunit; SH2 domain